PYM1 (Homo sapiens): relations recorded in Comparative Toxicogenomics Database
Pathway Commons computed the links between genes from records about chemicals. Many just mean that two genes share a chemical or a treatment in the cited papers.

PYM1 has its expression controlled by NOG [PMID 27188386].
PYM1 has its state changed by AQP7 [PMID 11972053, 32406909]; AQP9 [PMID 11972053, 19341753, 32406909]; AS3MT [PMID 28537708, 32406909]; CTSL [PMID 23968587, 32406909]; GSTO1 [PMID 16930657, 32406909]; PNP [PMID 12928150, 19248796, 32406909]; SLCO1B1 [PMID 16479312, 32406909].
PYM1 is affected by (+)-catechin [PMID 24763279]; 2-deoxy-D-glucose [PMID 33770205]; CGP 52608 [PMID 28238834]; FR900359 [PMID 37730182]; all-trans-retinoic acid [PMID 33167477]; arsenite(3-) [PMID 32406909]; benzo[a]pyrene [PMID 20106945, 26238291]; bisphenol A [PMID 34186270, 37567409]; bisphenol F [PMID 34186270]; caffeine [PMID 35688186]; cannabidiol [PMID 34122009]; cisplatin [PMID 27392435, 27594783]; copper(II) sulfate [PMID 19549813]; cyclosporin A [PMID 25562108]; disodium selenite [PMID 18175754]; dorsomorphin [PMID 27188386]; doxorubicin [PMID 29803840]; ethyl methanesulfonate [PMID 23649840]; ivermectin [PMID 32959892]; methyl methanesulfonate [PMID 23649840]; methylmercury chloride [PMID 28001369]; p-chloromercuribenzoic acid [PMID 26272509, 27188386]; panobinostat [PMID 33770205]; quercetin [PMID 21632981]; ribonucleotide.
PYM1 is affected by sunitinib [PMID 31533062]; tetrahydropalmatine [PMID 20109541]; trichostatin A [PMID 28542535]; tunicamycin [PMID 33770205]; urethane [PMID 28818685]; valproic acid [PMID 23179753, 25979313, 27188386, 29154799].
PYM1 is in a complex with G3BP1; RORA.